Type: protein
Organism: Homo sapiens

Targets:
[this protein] destabilizes EPHA2 by binding; target modified by phosphorylation:Tyr594. PMID 24457997
[this protein] destabilizes KIT by ubiquitination. PMID 24284075

Regulator: SLA
Identifier: Q13239
Protein name: Src-like-adapter